MNXR194546: reaction in the MetaNetX namespace

Reaction: indole-3-pyruvate + L-kynurenine = 4-(2-aminophenyl)-2,4-dioxobutanoate + L-tryptophan
Mass and charge balanced.
Compounds:
- indole-3-pyruvate (MNXM315; chebi:17640), C11H8NO3, charge -1, SMILES O=C([O-])C(=O)CC1=CNC2=C1C=CC=C2
- L-kynurenine (MNXM733142; chebi:57959), C10H12N2O3, charge 0, SMILES NC1=CC=CC=C1C(=O)C[C@H]([NH3+])C(=O)[O-]
- 4-(2-aminophenyl)-2,4-dioxobutanoate (MNXM466; chebi:58147), C10H8NO4, charge -1, SMILES NC1=C(C(=O)CC(=O)C(=O)[O-])C=CC=C1
- L-tryptophan (MNXM741553; chebi:57912), C11H12N2O2, charge 0, SMILES [NH3+][C@@H](CC1=CNC2=C1C=CC=C2)C(=O)[O-]

The same reaction in each source database:
- Rhea 66056: indole-3-pyruvate + L-kynurenine = 4-(2-aminophenyl)-2,4-dioxobutanoate + L-tryptophan
